mir126a (ZFIN:ZDB-MIRNAG-090112-2)
GO-CAM causal activity model. Organism: Danio rerio.

Annotated activities:
- mir126a acts causally upstream of or within hemopoiesis [PMID 21079614]
- mir126a acts causally upstream of or within miRNA-mediated post-transcriptional gene silencing [PMID 21148433]
- mir126a acts causally upstream of or within lymph vessel development [PMID 29550364]
- mir126a acts causally upstream of or within regulation of vascular endothelial growth factor receptor signaling pathway [PMID 18694566]
- mir126a acts causally upstream of or within regulation of vascular endothelial growth factor signaling pathway [PMID 29550364]
- mir126a acts causally upstream of or within lymphangiogenesis [PMID 27789478]
- mir126a acts causally upstream of or within vasculogenesis [PMID 21148433]
- mir126a acts causally upstream of or within heart development [PMID 22867989]
- mir126a acts causally upstream of or within vasculature development [PMID 22867989]
- mir126a acts causally upstream of or within blood vessel morphogenesis [PMID 18694566]